CLEC3B: innate immunity interactions
Curated in InnateDB. Organism: Homo sapiens.

APP physically associates with CLEC3B (physical association). protein array, PMID 21832049